# subfamily2 netrin
Organism: Homo sapiens
Source: HPMR, functional category of intercellular communication
Parent category: receptor

Members (4):
- RASSF8, UNC5A, UNC5C, UNC5D